Organism: Plasmodium falciparum 3D7
Source: Malaria Parasite Metabolic Pathways (MPMP)

Roles in the map and the genes that fill them:
- PF3D7_1435800
- PF3D7_1217300: GTP-binding protein ENGA
- PF3D7_0313500
- PF3D7_1411600: GTP-binding protein protein obg1
- PF3D7_0824300: GTP-binding protein obg2, putative
- PF3D7_0513400: GTP-binding protein yiha1, yiha1
- PF3D7_1442200: GTP-binding protein yiha2
- PF3D7_0410700
- PF3D7_1032000: ribosome maturation factor RimM, putative
- PF3D7_1309600: ribosomal RNA methyltransferase, putative
- PF3D7_1354300: large subunit rRNA methyltransferase, putative
- PF3D7_0908600: ribosomal RNA methyltransferase, putative
- PF3D7_1020400: rRNA(cytosine-c(5))-methyltransferase, putative
- PF3D7_1415800: ribosomal RNA small subunit methyltransferase a1
- PF3D7_1249900: ribosomal RNA small subunit methyltransferase a2, putative
- PF3D7_0409400: chaperone protein dnaj; heat shock protein 40
- PF3D7_0629200: DnaJ protein, putative
- PF3D7_1134000: PfHsp70-3
- PF3D7_1015600: heat shock protein 60
- PF3D7_1232100: 60 kDa chaperonin
- PF3D7_1215300
- PF3D7_1333000: 20 kDa chaperonin

This is the pathway Organellar ribosome assembly proteins and their predicted targeting

Category: Physiology > Common for mitochondrion and apicoplast
